Transient Receptor Potential Ankyrin-1 and Vanilloid-3 Differentially Regulate Endoplasmic Reticulum Stress and Cytotoxicity in Human Lung Epithelial Cells After Pneumotoxic Wood Smoke Particle Exposure
Transient Receptor Potential Ankyrin-1 and Vanilloid-3 Differentially Regulate Endoplasmic Reticulum Stress and Cytotoxicity in Human Lung Epithelial Cells After Pneumotoxic Wood Smoke Particle Exposure. Nam D. Nguyen, et al. Mol Pharmacol. 2020 Nov;98(5):586-597. PMC7569310, SF1

Scheme outlining the integrated ERS response, common stimuli, and common cellular responses. The overall ERS pathway is highlighted in blue, with bold text specifying the biomarkers that were used as indices of ERS in this study. The various ERS-inducing agents that were used are listed in the gray box. BiP, binding immunoglobulin protein; eIF2, eukaryotic initiation factor 2; p-eIF2, phosphorylated eukaryotic initiation factor 2; UPR, unfolded protein response.

Possible Homo sapiens genes, matched automatically to the figure's text: XBP1, EIF2A, ATF4, DDIT3, ATF3
